Type: complex
Organism: Homo sapiens

Targets:
1. [this complex] up-regulates RNA_degradation (phenotype) (indirect). PMID 21245041

Regulator: RNase H2 complex
Identifier: SIGNOR-C601
Members: RNASEH2C, RNASEH2B, RNASEH2A